A drug

## Properties
Formula: C6466H9928N1716O2020S42. (C70H100N7O21)x
Type: Antibody-drug conjugate

## Efficacy
Antineoplastic

## Targets
FOLR1
TUBB

## Pathways of the targets
Antifolate resistance (hsa01523)
Endocytosis (hsa04144)
Gap junction (hsa04540)

Name of this drug: Farletuzumab ecteribulin (USAN)
KEGG drug D12183

## Classification
Target-based classification of drugs > Transporters > Other transporters > Others > FOLR1
Target-based classification of drugs > Not elsewhere classified > Cellular process > Cytoskeleton > TUBB

## Comment
Treatment of cancer

## Cross-references
CAS: 2407465-18-1
PubChem: 497620596
